Reaction: 3-aci-nitropropanoate:oxygen oxidoreductase
KEGG reaction R01609

Equation:
3-Oxopropanoate + Nitrite + Hydrogen peroxide <=> 3-aci-Nitropropanoate + Oxygen + H2O

Compounds:
* H2O (C00001, H2O)
* Oxygen (C00007, O2)
* Hydrogen peroxide (C00027, H2O2)
* Nitrite (C00088, HNO2)
* 3-Oxopropanoate (C00222, C3H4O3)
* 3-aci-Nitropropanoate (C03071, C3H5NO4)

Substrate-product pairs:
* 3-Oxopropanoate / 3-aci-Nitropropanoate (RC00564)
* Oxygen / Hydrogen peroxide (RC02755)

Enzymes:
* 3-aci-nitropropanoate oxidase (EC 1.7.3.5)

Cross-references:
* RHEA: 22375
